Organism: Homo sapiens
Source: UniProt location, location

Members (17):
CA9, CDHR2, CDHR5, CEACAM20, DPEP1, EZR, FCRL3, IZUMO1R, MSN, MUC20, PDPN, PROM1, PROM2, PTPRH, S100P, SLC38A4, SLC7A11

Category: Microvillus membrane